Candidate Homo sapiens genes, from OCR of the figure and alias matching: WDTC1

Caption: The glutaminolysis pathway. The succinyl-CoA ligase reaction, metabolizing succinyl-CoA to succinate, produces high-energy phosphates (ATP) in the absence of oxidative phosphorylation through the process of substrate-level phosphorylation in the mitochondrial matrix. Provision of succinyl-CoA by the α-ketoglutarate dehydrogenase complex is crucial for maintaining the function of succinyl-CoA ligase thus preventing the adenine nucleotide translocase from reversing. Succinate contributes to inflammation and stabilizes Hif-1a, a key transcription factor that contributes to the aerobic fermentation (–).
Paper: Consideration of Ketogenic Metabolic Therapy as a Complementary or Alternative Approach for Managing Breast Cancer. Thomas N. Seyfried, et al. Front Nutr. 2020;7:21. PMC7078107, F2
Pathway figure: Glutaminolysis pathway
